Organism: Bacillus cereus (strain ATCC 14579 / DSM 31 / CCUG 7414 / JCM 2152 / NBRC 15305 / NCIMB 9373 / NCTC 2599 / NRRL B-3711)

Sub-pathway: L-asparagine from L-aspartate (ammonia route)
Step 1 of 1: Aspartate--ammonia ligase, gene asnA (BC_1746), UniProt Q81F55, EC 6.3.1.1
  L-aspartate + NH4(+) + ATP = L-asparagine + AMP + diphosphate + H(+) [RHEA:11372]
  Location: Cytoplasm
  Evidence for the pathway: by sequence model

Pathway: L-asparagine biosynthesis (amino-acid biosynthesis) in Bacillus cereus (strain ATCC 14579 / DSM 31 / CCUG 7414 / JCM 2152 / NBRC 15305 / NCIMB 9373 / NCTC 2599 / NRRL B-3711).
